CCM1 (SGD:S000003382)
GO-CAM causal activity model. Organism: Saccharomyces cerevisiae S288C.

Annotated activities:
- CCM1 acts in mitochondrial RNA processing [PMID 19562342]
- CCM1 acts in positive regulation of rRNA processing [PMID 32152734]
- CCM1 acts in RNA splicing [PMID 19562342]
- CCM1 acts in rRNA metabolic process [PMID 20124025]
- CCM1 has rRNA binding [PMID 20124025]
Other statements:
- CCM1 (located in mitochondrion) [PMID 16823961]